Kinase: Mylk (myosin light chain kinase)
Species: Rattus norvegicus
Database: PhosphoSitePlus kinase-substrate dataset
Notation: residue and position, then seven residues on each side, with modifiable residues in lower case

Substrates (2):
- Myl12b (myosin light chain 12B): S20 KRPQRAtsNVFAMFD (in vitro, human kinase)
- Myl9 (myosin light chain 9): S20 KRPQSAtsNVFAMFD (in vitro, chicken kinase); T19 KKRPQSAtsNVFAMF (in vitro, chicken kinase)
